# O-glycan biosynthesis, mucin type core
KEGG module M00056
Class: Pathway modules > Glycan metabolism > Glycan biosynthesis

Reaction steps:
Step 1: [Protein]-L-serine + UDP-N-acetyl-D-galactosamine => Tn antigen. UDP-N-acetyl-D-galactosamine + [Protein]-L-serine <=> UDP + Tn antigen (R05907, EC 2.4.1.41); catalysed by polypeptide N-acetylgalactosaminyltransferase (GALNT, K00710). Genes: human POC1B-GALNT4, GALNT6, GALNT5, GALNT13, GALNT15, GALNTL5, GALNT1, GALNT2, GALNT3, GALNT8, GALNT18, GALNTL6, GALNT9, GALNT7, GALNT10, GALNT16, GALNT11, GALNT17, GALNT14, GALNT12, GALNT4.
Step 2: Tn antigen => Thomsen-Friedenreich antigen. UDP-D-galactose + Tn antigen <=> UDP + Thomsen-Friedenreich antigen (R05908, EC 2.4.1.122); catalysed by glycoprotein-N-acetylgalactosamine 3-beta-galactosyltransferase (C1GALT1, K00731), C1GALT1-specific chaperone 1 (C1GALT2, C1GALT1C1, K09653). Genes: human C1GALT1, C1GALT1C1, C1GALT1C1L.
Step 3: Thomsen-Friedenreich antigen => (Gal)1 (GalNAc)1 (GlcNAc)1 (Ser/Thr)1. UDP-N-acetyl-D-glucosamine + Thomsen-Friedenreich antigen <=> UDP + G00025 (R05912, EC 2.4.1.102); catalysed by beta-1,3-galactosyl-O-glycosyl-glycoprotein beta-1,6-N-acetylglucosaminyltransferase (GCNT1, K00727), N-acetylglucosaminyltransferase 3, mucin type (GCNT3, K09662), beta-1,6-N-acetylglucosaminyltransferase 4 (GCNT4, K09663). Genes: human GCNT1, GCNT3, GCNT4.
Step 4: From the product of step 1: Tn antigen => (GalNAc)1 (GlcNAc)1 (Ser/Thr)1. UDP-N-acetyl-D-glucosamine + Tn antigen <=> UDP + G00028 (R05909, EC 2.4.1.147); catalysed by acetylgalactosaminyl-O-glycosyl-glycoprotein beta-1,3-N-acetylglucosaminyltransferase (B3GNT6, K00739). Genes: human B3GNT6.
Step 5: (GalNAc)1 (GlcNAc)1 (Ser/Thr)1 => (GalNAc)1 (GlcNAc)2 (Ser/Thr)1. UDP-N-acetyl-D-glucosamine + G00028 <=> UDP + G00029 (R05915, EC 2.4.1.148); catalysed by N-acetylglucosaminyltransferase 3, mucin type (GCNT3, K09662). Genes: human GCNT3.
Step 6: From the product of step 1: Tn antigen => (GalNAc)1 (GlcNAc)1 (Ser/Thr)1. UDP-N-acetyl-D-glucosamine + Tn antigen <=> UDP + G00031 (R05910, EC 2.4.1.102, 2.4.1.148); catalysed by beta-1,3-galactosyl-O-glycosyl-glycoprotein beta-1,6-N-acetylglucosaminyltransferase (GCNT1, K00727). Genes: human GCNT1.

Required orthologs, block by block:
Step 1: polypeptide N-acetylgalactosaminyltransferase (GALNT, K00710)
Step 2: glycoprotein-N-acetylgalactosamine 3-beta-galactosyltransferase (C1GALT1, K00731) or C1GALT1-specific chaperone 1 (C1GALT2, C1GALT1C1, K09653)
Step 3: beta-1,3-galactosyl-O-glycosyl-glycoprotein beta-1,6-N-acetylglucosaminyltransferase (GCNT1, K00727) or N-acetylglucosaminyltransferase 3, mucin type (GCNT3, K09662) or beta-1,6-N-acetylglucosaminyltransferase 4 (GCNT4, K09663)
Step 4: acetylgalactosaminyl-O-glycosyl-glycoprotein beta-1,3-N-acetylglucosaminyltransferase (B3GNT6, K00739)

Logical definition:
K00710 (K00731,K09653) (K00727,K09662,K09663) K00739

Organisms with the complete set:
* 135 genomes: Animals 135
* Including Homo sapiens (human), Mus musculus (house mouse)

Pathways:
* Mucin type O-glycan biosynthesis (map00512)
* Metabolic pathways (map01100)
